Kinetic measurements of one enzymatic reaction
Homo sapiens: non-specific serine/threonine protein kinase (EC 2.7.11.1).
  - forward direction; recombinant; 30 °C; concentration(8-Br-cAMP) 1e-06 M, concentration(Mg2+) 0.01 M, concentration(Kemptide) 2.5e-07 to 1e-05 M, concentration(ATP) 0.0001 M, Km(Kemptide) 6.7e-06 ± 1.6e-06 M
Homo sapiens: non-specific serine/threonine protein kinase (EC 2.7.11.1), PRKX (P51817). Source: PrKX is a novel catalytic subunit of the cAMP-dependent protein kinase regulated by the regulatory subunit type I (PMID 10026146).
  - forward direction; cofactor Mg2+
Homo sapiens: non-specific serine/threonine protein kinase (EC 2.7.11.1), PRKX (P51817), PRKAR1A (P10644). Source: PrKX is a novel catalytic subunit of the cAMP-dependent protein kinase regulated by the regulatory subunit type I (PMID 10026146).
  - forward direction; inhibited by RIalpha; cofactor Mg2+
  - forward direction; activated by 3',5'-Cyclic AMP; cofactor Mg2+
Homo sapiens: non-specific serine/threonine protein kinase (EC 2.7.11.1), PKIA (P61925), PRKX (P51817). Source: PrKX is a novel catalytic subunit of the cAMP-dependent protein kinase regulated by the regulatory subunit type I (PMID 10026146).
  - forward direction; inhibited by GST-PKI; cofactor Mg2+
Homo sapiens: cAMP-dependent protein kinase (EC 2.7.11.11).
  - forward direction; recombinant; 30 °C; concentration(Mg2+) 0.01 M, concentration(8-Br-cAMP) 1e-06 M, Km(Kemptide) 4.4e-06 ± 8e-07 M, concentration(ATP) 0.0001 M, concentration(Kemptide) 2.5e-07 to 1e-05 M
Homo sapiens: cAMP-dependent protein kinase (EC 2.7.11.11), PRKACA (P17612). Source: PrKX is a novel catalytic subunit of the cAMP-dependent protein kinase regulated by the regulatory subunit type I (PMID 10026146).
  - forward direction; cofactor Mg2+
Homo sapiens: cAMP-dependent protein kinase (EC 2.7.11.11), PRKACA (P17612), PRKAR1A (P10644). Source: PrKX is a novel catalytic subunit of the cAMP-dependent protein kinase regulated by the regulatory subunit type I (PMID 10026146).
  - forward direction; activated by 3',5'-Cyclic AMP; cofactor Mg2+
Toxoplasma gondii: cGMP-dependent protein kinase (EC 2.7.11.12), PKG (Q8MMZ7). Source: Molecular characterization of a coccidian parasite cGMP dependent protein kinase (PMID 11897122).
  - forward direction; activated by 3',5'-Cyclic GMP
  - forward direction; activated by 3',5'-Cyclic GMP; inhibited by 4-[2-(4-Fluorophenyl)-5-(1-methylpiperidin-4-yl)-1H-pyrrol-3-yl]pyridine

Reaction: ATP + Kemptide <-> ADP + Phosphokemptide (SABIO-RK)